# Nuphar rhizome (JP18)
KEGG drug D06749

[Properties]
- Source: Nuphar japonicum
- Component: Nupharidine, Nupharamine, Deoxynupharidine, Tannin, Nuphamine, Anhydronuphamine, Dehydrodeoxynupharidine

[Efficacy]
- Diuretic

[Classification]
- Therapeutic category of drugs in Japan > 5  Crude drugs and Chinese medicine formulations > 51  Crude drugs > 510  Crude drugs > 5100  Crude drugs
- Risk category of Japanese OTC drugs > Second-class OTC drugs > Crude drugs > Nuphar rhizome
- Risk category of Japanese OTC drugs > Third-class OTC drugs > Crude drugs > Nuphar rhizome
- Traditional Chinese Medicine in Japan > Crude drugs > Drugs for blood > Drugs for removing blood stasis
- Crude drugs > Dicot plants: others > Nelumbonaceae (lotus family)
- Drugs listed in the Japanese Pharmacopoeia > Crude drugs

[Comment]
- Nelumbonaceae (lotus family) Nuphar rhizome
- Major component: Nupharidine
- Therapeutic category: 5100
- Product: D06749<JP>

[Cross-references]
- PubChem: 47208400
